Se-Methylselenocysteine (cpd03390) in ModelSEED biochemistry

formula C4H9NO2Se, charge 0, mass 182.0; SMILES C[Se]C[C@H]([NH3+])C(=O)[O-]; InChIKey XDSSPSLGNGIIHP-VKHMYHEASA-N

Synonyms: (2R)-2-ammonio-3-(methylselanyl)propanoate; Se-methyl-L-selenocysteine; Se-Methyl-L-selenocysteine; methylselenocysteine; selenomethylselenocysteine

KEGG C05689, C08293; MetaCyc CPD-12024; ChEBI 58531

Formed in:
- Selenocysteine + Thiol <=> H2S + Se-Methylselenocysteine (rxn06815, EC 2.1.1.9)
- S-Adenosyl-L-methionine + Selenocysteine <=> S-Adenosyl-homocysteine + H+ + Se-Methylselenocysteine (rxn11633, EC 2.1.1.-, 2.1.1.280)
- dimethyl diselenide => Se-Methylselenocysteine (rxn21363)
- S-Methyl-L-methionine + Selenocysteine <=> L-Methionine + H+ + Se-Methylselenocysteine (rxn40228, EC 1.1.1.124, 1.1.1.138)
Consumed in:
- Se-Methylselenocysteine + (5-L-Glutamyl)-peptide <=> 5-L-Glutamyl-Se-methylselenocysteine + Peptide (rxn06817, EC 2.3.2.2)
- H2O + Se-Methylselenocysteine <=> NH3 + Pyruvate + Methaneselenol (rxn16207, EC 4.4.1.16)
- 4-methylthio 2-oxobutyrate + Se-Methylselenocysteine <=> L-Methionine + Methylselenopyruvate (rxn16214, EC 2.6.1.-)